Transcription factor: MTF2 (metal response element binding transcription factor 2)
Species: Homo sapiens
Database: CollecTRI
Content: signed transcription factor to target gene interactions collected from curated and text-mined resources

Repressed targets (1):
- SHH (sonic hedgehog signaling molecule): ExTRI, NTNU curated; PMID 15294861

Targets with no sign in the literature, counted as activated by default (6):
- ACE2 (angiotensin converting enzyme 2): ExTRI; PMID 10409653
- CBX2 (chromobox 2): ExTRI; PMID 21059868
- CDKN2A (cyclin dependent kinase inhibitor 2A): ExTRI, NTNU curated; PMID 21059868
- MCAT (malonyl-CoA-acyl carrier protein transacylase): ExTRI; PMID 19691054
- MTF2 (metal response element binding transcription factor 2): ExTRI; PMID 15294861
- NDUFB6 (NADH:ubiquinone oxidoreductase subunit B6): ExTRI; PMID 10976042
